Molecular mechanism of SOCS- and IRF-regulated cytokine signaling in macrophages during ALI/ARDS
The Role of Macrophages in the Pathogenesis of ALI/ARDS. Xiaofang Huang, et al. Mediators Inflamm. 2018;2018:1264913. PMC5989173, Figure 1

The molecular mechanism of SOCS- and IRF-regulated cytokine signaling in macrophages during ALI/ARDS. (a) Normal resident AMs are activated and shift into the M1 phenotype upon certain stimulation during the exudative phase of ALI/ARDS. Proinflammatory cytokines such as IFN-γ, TNF-α, and IL-β are excreted by M1 macrophages into the site of inflammation. The JAK–STAT1 pathway is activated by IFN-γ, and SOCS1 and SOCS3 are induced. SOCS1 and SOCS3 inhibit the signaling pathway by different mechanisms. IRF5 promotes M1 polarization by directly binding to IL-12 and IL-23 promoters. Leukocytes migrate into the cellular airspace by the activation of chemokines such as KC, MIP-2, and IL-8. Monocytes from the circulation are also recruited by chemokines such as MCP-1 and shift into the M1 phenotype. Crosstalk between SOCS3 and IRF5 may exist. (b) Macrophages shift from the M1 phenotype to the M2 phenotype during the later phase of ALI/ARDS. This process is regulated by several factors, including IL-4, IL-10, IL-13, STAT6, and IRF4. IL-4 or IL-13 activates the JAK–STAT6 pathway, and SOCS1 is induced. SOCS1 feedback inhibits the IL-4/IL-13 signaling. IRF4 inhibits IRF5 activation by a competing interaction with the adaptor MyD88. Recruited macrophages play an important role in eliminating apoptotic cells, debris, and pathogens. AMs: alveolar macrophages; IFN-γ: interferon-γ; JAK: Janus kinase; IL: interleukin; STAT: signal transducer and activator of transcription; IRF: interferon regulator factor; SOCS: suppressors of cytokine signaling; KC: keratinocyte-derived chemokine; MIP: macrophage inflammatory protein; MCP: monocyte chemoattractant protein; TNF-α: tumor necrosis factor α; TLR: toll-like receptor; MyD88: myeloid differentiation factor 88.

Possible Homo sapiens genes, matched automatically to the figure's text: JAK2, JAK1, SOCS3, IRF5
